Pathway figure: Endosomal sorting regulates integrin-based focal adhesions
Paper: Endocytosis and Cancer. Ira Mellman, et al. Cold Spring Harb Perspect Biol. 2013 Dec;5(12):a016949. PMC3839607, F4

Caption: Endosomal sorting regulates integrin-based focal adhesions. Focal adhesions containing active conformers of integrin β1 establish strong, yet dynamic, contacts between the ventral aspect of migrating cells and the underlying extracellular matrix. Both actin filaments and microtubules projecting from the microtubule-organizing center (MTOC) regulate cell adhesion. The latter polymers dissolve focal adhesions once they approach the plasma membrane. This requires protein kinases, such as FAK, and recruitment of both dynamin 2 and disabled 2 (Dab2), a clathrin adaptor, which directly binds with the cytoplasmic tails of integrin β-subunits. Once internalized by activated dynamin, the formed clathrin-coated vesicles mature to integrin-loaded EEs. These organelles are transported backward along microtubules to reach the PNRC and the recycling pathway, or these EEs deliver their cargo to lysosomes for degradation. These alternative itineraries are regulated by specific Rab proteins. Note that the flux of integrins through the endocytic pathway, rather than their surface levels, dictates migration speed. Accordingly, the levels of both Dab2 and dynamin display broad variation in several types of carcinomas (see ).
